Ligand: schisandrin A
Type: natural product

Targets:
- Pregnane X receptor [Nr1i2] (agonist; pEC50 5.9; mouse; PMID 16267138)
- Pregnane X receptor [NR1I2] (agonist; pEC50 5.7; human; PMID 16267138)